Automatic matches of the figure's words to Homo sapiens gene names (unchecked): DNMT1, PADI4, SOX4, CIT

Caption: Demethylation in PADI4 and a simultaneous restoration of its expression occurred during ATRA-induced differentiation. Furthermore, ATRA stimulation facilitates the nuclear translocation of PAD4, and in turn, PAD4could promote the differentiation of APL cells in the presence of ATRA. Mechanistically, PAD4 could directly regulate SOX4 expression via citrullinating histone3, thereby antagonizing the methylation of H3Arg17. In addition, PU.1 is validated as the direct target of SOX4, and PAD4 could function to promote differentiation or regulate PU.1 expression in a SOX4-dependent manner, suggesting a functional pathway may form among PAD4, SOX4, and PU.1 in the pathological mechanism of APL.
Paper: A novel PAD4/SOX4/PU.1 signaling pathway is involved in the committed differentiation of acute promyelocytic leukemia cells into granulocytic cells. Guanhua Song, et al. Oncotarget. 2016 Jan 19;7(3):3144-3157. PMC4823096, F7
Pathway figure: Novel PAD4/SOX4/PU.1 signaling pathway is involved in the committed differentiation of acute promyelocytic leukemia cells into granulocytic cells
